MNXR157369: Fatty Acid Beta Oxidation (C18:1->C18:1Oh), Mitochondrial

Reaction: (R)-3-hydroxy-(11Z)-octadecenoyl-CoA (MNXM1101931) + FADH2 (MNXM1105762) + 2 H(+) (MNXM1) = FAD (MNXM1364149) + (9Z)-octadecenoyl-CoA (MNXM1364155) + H2O (WATER)
Mass and charge balanced.
Compounds:
- (R)-3-hydroxy-(11Z)-octadecenoyl-CoA (MNXM1101931; chebi:76557), C39H64N7O18P3S, charge -4, SMILES CCCCCC/C=C\CCCCCCC[C@@H](O)CC(=O)SCCNC(=O)CCNC(=O)[C@H](O)C(C)(C)COP(=O)([O-])OP(=O)([O-])OC[C@H]1O[C@@H](N2C=NC3=C2N=CN=C3N)[C@H](O)[C@@H]1OP(=O)([O-])[O-]
- FADH2 (MNXM1105762; chebi:58307), C27H33N9O15P2, charge -2, SMILES CC1=CC2=C(C=C1C)N(C[C@H](O)[C@H](O)[C@H](O)COP(=O)([O-])OP(=O)([O-])OC[C@H]1O[C@@H](N3C=NC4=C3N=CN=C4N)[C@H](O)[C@@H]1O)C1=C(N2)C(=O)NC(=O)N1
- H(+) (MNXM1; mnx:PROTON), H, charge 1, SMILES [H+]
- FAD (MNXM1364149; chebi:57692), C27H33N9O15P2, charge 0, SMILES CC1=CC2=C(C=C1C)N(C[C@H](O)[C@H](O)[C@H](O)COP(=O)(O)OP(=O)(O)OC[C@H]1O[C@@H](N3C=NC4=C3N=CN=C4N)[C@H](O)[C@@H]1O)C1=NC(=O)NC(=O)C1=N2
- (9Z)-octadecenoyl-CoA (MNXM1364155; chebi:57387), C39H64N7O17P3S, charge -4, SMILES CCCCCCCC/C=C\CCCCCCCC(=O)SCCNC(=O)CCNC(=O)[C@H](O)C(C)(C)COP(=O)([O-])OP(=O)([O-])OC[C@H]1O[C@@H](N2C=NC3=C2N=CN=C3N)[C@H](O)[C@@H]1OP(=O)([O-])[O-]
- H2O (WATER; mnx:WATER), H2O, charge 0, SMILES [H]O[H]

The same reaction in each source database:
- BiGG FAOXC181C181OHm (Fatty Acid Beta Oxidation (C18:1->C18:1Oh), Mitochondrial): Flavin adenine dinucleotide reduced + 3-Hydroxyoctadecenoyl Coenzyme A = Flavin adenine dinucleotide oxidized + H2O H2O + Octadecenoyl Coenzyme A
